MNXR162776: reaction in the MetaNetX namespace

Reaction: 1,2-dioctadecanoyl-sn-glycerol 3-phosphate (MNXM1092882) + CoA (MNXM727276) = 1-octadecanoyl-sn-glycerol 3-phosphate (MNXM1093475) + Stearoyl-CoA (MNXM1094143)
Not balanced or not checked.

The same reaction in each source database:
- BiGG SRCHD: Coenzyme A + 1,2-dioctadecanoyl-sn-glycerol 3-phosphate = Stearoyl-CoA + 1-octadecanoyl-sn-glycerol 3-phosphate
